Organism: Escherichia coli K-12 MG1655
Source: RegulonDB 14.5
Location: 795089-797612, forward strand
Promoter sequences: the transcription start is the capital letter

Genes in order:
1. modA (b0763): molybdate ABC transporter periplasmic binding protein
2. modB (b0764): molybdate ABC transporter membrane subunit
3. modC (b0765): molybdate ABC transporter ATP binding subunit

Transcription units:
- modA, modB, modC, from promoter modAp1 (sigma28), start -94 from modA, sequence ccgcttagtcgggcattttctttttctcaacttcctgcttttcctgccgatattttttctTatctacctcacaaaggttag. Unrated evidence.
- modA, modB, modC, from promoter modAp2 (sigma70), start -27 from modA, sequence ctcacaaaggttagcaataactgctgggaaaattccgagttagtcgttatattgtcgcctAcataacgttacattaagggg; activated by CRP-cyclic-AMP; repressed by ModE-molybdate. Unrated evidence, PMID 8550508, 8576221, 9044285.

Operon: modABC
